A drug

## Properties
  Formula: C32H39N7O4S
  Exact mass: 617.2784
  Mol weight: 617.76

## Efficacy
  CFTR modulator

## Targets
  CFTR (ABCC7)

## Pathways of the targets
  ABC transporters (hsa02010)
  Gastric acid secretion (hsa04971)
  Pancreatic secretion (hsa04972)
  Bile secretion (hsa04976)

Name of this drug: Vanzacaftor (USAN/INN)
KEGG drug D12718

## Classification
  Target-based classification of drugs > Transporters > ABC transporters > ABCC subfamily > CFTR (ABCC7)

## Comment
  Treatment of cystic fibrosis
  Chemical structure group: DG03278
  Product (mixture): D13024<US>

## Cross-references
  CAS: 2374124-49-7
  PubChem: 497621131
